SLIT2-ROBO1/ROBO2 and the CDC42-RAFs-ERK1/2 MAPK cascade
Inhibitory effect of SLIT2 on granulosa cell proliferation mediated by the CDC42-PAKs-ERK1/2 MAPK pathway in the prehierarchical follicles of the chicken ovary. Rifu Xu, et al. Sci Rep. 2018;8:9168. PMC6003946, F12

Schematic representation of the role of SLIT2-ROBO1/ROBO2 in the regulation of ovarian prehierarchical follicle growth and development mediated by the CDC42-RAFs-ERK1/2 MAPK cascade in hens. (1) The SLIT2 ligand interacts with ROBO1 and/or ROBO2 in an autocrine or paracrine manner and activates its downstream mediator SRGAP1 of SLIT/ROBO signaling. (2) Following the stimulation of the activated SRGAP1, the expression level of the activated endogenous GTP-binding CDC42 protein is down-regulated to enhance the intrinsic GTPase activity of CDC42 by stimulating GTP hydrolysis. Then, the activity levels of its downstream PAK effectors are attenuated, finally leading to the inhibitory effects of the MAPK/ERK signaling pathway on cell proliferation, differentiation and follicle selection. (3) The inhibitory effect of SLIT2-ROBO1/2 on GC proliferation, differentiation and follicle selection may be mainly mediated by CDC42/PAK1 via the MAPK/ERK1/2 signaling cascade and partially mediated by PAK2 and PAK3. (4) The effect of the inhibition of ERK1/2 induced by the interaction between SLIT2 and ROBO1/2 on the transcription of FSHR, GDF9, STAR and CYP11A1 mRNA in the nucleus. (5) The reduced transcript and protein expression levels of FSHR may decrease the capacity of the FSHR to response to FSH. FSH-induced cell signaling via the protein kinase A/cyclic adenosine monophosphate (cAMP) pathway has been shown to be required for initiating differentiation in granulosa cells during follicle selection,,,.

Candidate Homo sapiens genes, from OCR of the figure and alias matching: SLIT2, ROBO1, ROBO2, FSHR, SRGAP1, PAK3, PAK2, PAK1, GDF9, STAR, CYP11A1
